CB2 Cannabinoid Receptors as a Therapeutic Target—What Does the Future Hold?.
CB2 Cannabinoid Receptors as a Therapeutic Target—What Does the Future Hold?. Amey Dhopeshwarkar, et al. Mol Pharmacol. 2014 Oct;86(4):430-437. PMC4164977, F1

Activation of CB2 receptors by natural or synthetic ligands favors a range of receptor conformations that can variably affect different signaling pathways in the following ways: 1) inhibition of adenylyl cyclase, decreased cAMP production, and less activation of cAMP-dependent protein kinase (PKA), culminating in inhibition of A-type potassium channels and inhibition of some gene expression; 2) activation of Akt/protein kinase B, stimulating cell survival, migration, and growth; 3) activation of the MAPK cascade, favoring cell survival and modulating gene expression; 4) inhibition of specific calcium channels and enhanced opening of G protein–gated inwardly rectifying potassium (GIRK) channels; 5) stimulation of de novo synthesis of ceramide and inhibition of the MAPK cascade, promoting apoptosis; 6) recruitment of β-arrestin to the activated CB2 receptor, resulting in desensitization and/or internalization of the receptor and potential activation of arrestin-specific signaling; and 7) decreased PKA activity, which increases Raf-1 to stimulate the MAPK cascade, positively regulating the expression of many genes. + indicates activation of pathway by CB2 receptor agonists; – indicates inhibition/downregulation of pathway by CB2 receptor agonists; +/− indicates a variable outcome.
